Gadd45a (MGI:MGI:107799)
Organism: Mus musculus
Type: Gene Ontology causal activity model

Annotated activities:
- Gadd45a acts causally upstream of or within negative regulation of protein kinase activity [PMID 12124778]
- Gadd45a acts causally upstream of or within centrosome cycle (occurs in fibroblast) [PMID 15123655]
- Gadd45a acts causally upstream of or within regulation of cell cycle [PMID 12124778]
- Gadd45a has promoter-specific chromatin binding; occurs in liver [PMID 22323595]
- Gadd45a has protein binding; input Cdk1 [PMID 12124778]
- Gadd45a has protein binding; input Pcna [PMID 12124778]
- Gadd45a has protein binding; input Ccnb1 [PMID 12124778]
Other statements:
- Gadd45a (located in nucleus) [PMID 19796622]